Organism: Schizosaccharomyces pombe 972h-

Components:
1. mcp7 (Meiotic coiled-coil protein 7, UniProt Q09739)
2. meu13 (Homologous-pairing protein 2, UniProt Q9HGK2)

Evidence: biological system reconstruction evidence based on inference from background scientific knowledge used in manual assertion (ECO:0005547)
References: PMID 32414915, PMID 37395447

Complex: HOP2-MND1 recombination assembly factor complex
Complex Portal accession: CPX-26490
Also called: Meu13-Mcp7 complex

Recombinase cofactor that activates both RAD51 (P36601)- and DMC1 (P25453)-mediated homologous pairing during homologous recombination. Acts to stabilize the presynaptic filament, a right-handed helical nucleoprotein strand generated by RAD51 and DMC1 from single-stranded DNA derived from the nucleolytic processing of a primary lesion. The HOP2-MND1 complex synergizes with the filament to assemble the synaptic complex, and promotes DMC1-/RAD51-mediated strand exchange between the presynaptic filament and recombining double-stranded DNA to form a D-loop, acting with RAD54 (P32863), a nucleosome remodeler, to promote homologous pairing with the nucleosomal double-stranded DNA.

Gene Ontology: DNA recombinase auxiliary factor complex (GO:0120231); recombinase activator activity (GO:0120230); double-stranded DNA binding (GO:0003690); meiotic strand invasion involved in reciprocal meiotic recombination (GO:0010774)